MetaCyc pathway: aurofusarin biosynthesis

12 reactions in ModelSEED biochemistry, ordered through shared intermediates.

1. rxn42831 | unnamed reaction | O2 + 2 Rubrofusarin + NADH-P-OR-NOP <=> 2 H2O + 2 H+ + NAD-P-OR-NOP + dimeric rubrofusarin | EC 1.14.21.-
2. rxn45630 | unnamed reaction | O2 + H+ + NADH-P-OR-NOP + dimeric rubrofusarin <=> H2O + NAD-P-OR-NOP + dimeric rubrofusarin-9-hydroxyrubrofusarin
3. rxn48561 | unnamed reaction | NAD-P-OR-NOP + dimeric rubrofusarin-9-hydroxyrubrofusarin <=> H+ + NADH-P-OR-NOP + fuscofusarin
4. rxn40754 | unnamed reaction | O2 + NADH-P-OR-NOP + fuscofusarin <=> H2O + NAD-P-OR-NOP + dimeric 9-hydroxyrubrofusarin-fuscofusarin
5. rxn42991 | unnamed reaction | H+ + NAD-P-OR-NOP + dimeric 9-hydroxyrubrofusarin-fuscofusarin <=> NADH-P-OR-NOP + 5-hydroxy-7-(5-hydroxy-8-methoxy-2-methyl-4,6,9-trioxobenzo[g]chromen-7-yl)-8-methoxy-2-methylbenzo[g]chromene-4,6,9-trione
6. rxn44158 | unnamed reaction | S-Adenosyl-homocysteine + Rubrofusarin => S-Adenosyl-L-methionine + Norrubrofusarin
7. rxn45010 | unnamed reaction | O2 + H+ + Rubrofusarin + NADH-P-OR-NOP <=> H2O + NAD-P-OR-NOP + 9-hydroxyrubrofusarin
8. rxn47465 | unnamed reaction | O2 + NADH-P-OR-NOP + 2 9-hydroxyrubrofusarin <=> 2 H2O + H+ + NAD-P-OR-NOP + dimeric 9-hydroxyrubrofusarin
9. rxn42105 | unnamed reaction | 2 NAD-P-OR-NOP + dimeric 9-hydroxyrubrofusarin <=> 2 H+ + 2 NADH-P-OR-NOP + 5-hydroxy-7-(5-hydroxy-8-methoxy-2-methyl-4,6,9-trioxobenzo[g]chromen-7-yl)-8-methoxy-2-methylbenzo[g]chromene-4,6,9-trione
10. rxn46356 | unnamed reaction | Acetyl-CoA + 5 H+ + 6 Malonyl-CoA + ACP <=> 7 CoA + 6 CO2 + CPD-18240
11. rxn46983 | unnamed reaction | H+ + CPD-18240 <=> H2O + ACP + 2,5,6,8-tetrahydroxy-2-methyl-2H,3H,4H-naphtho[2,3-b]pyran-4-one
12. rxn42344 | unnamed reaction | 2,5,6,8-tetrahydroxy-2-methyl-2H,3H,4H-naphtho[2,3-b]pyran-4-one <=> H2O + H+ + Norrubrofusarin

Classes: Polyketide Biosynthesis; Secondary Metabolite Biosynthesis